Immune Oncology Model (SBML model, repository popellab/SPQSP_PDAC) (part 1 of 5)

Compartments: V_C (size 5); V_P (size 60); V_T (size 1e-06); V_LN (size 1112.65); V_e (size 4e-16); A_e (size 15); A_s (size 900); syn_CD8_C1 (size 37.8); syn_CD8_APC (size 37.8); syn_M_C (size 37.8); V_ID (size 0.0001)

Species
- nCD4 [V_C]: symbol mw85afa8e1_037b_489b_9ff9_242c90541f83; initial 3706.9. Number of naive Treg cells in the central compartment
- Treg [V_C]: symbol mwf2bf4c33_a893_49d0_bbfd_635b767c47fa; initial 0
- nCD8 [V_C]: symbol mw607b7d04_b001_417d_b5c9_10e8ccd9142e; initial 2274.77. Number of naive CD8 cells in the central compartment
- CD8 [V_C]: symbol mw7dfaf606_ef96_49a5_97a3_913fa1384c50; initial 0. Number of CD8 cells in the central compartment
- aPD1 [V_C]: symbol mwf2da8450_51d7_49f1_aa22_e690e8f47019; initial 0. Concentration of aPD1 in central compartment
- aPDL1 [V_C]: symbol mw9b9195ec_a45b_438e_ab29_545150ee6e73; initial 0. Concentration of aPDL1 in central compartment
- aCTLA4 [V_C]: symbol mw1cf408f2_2187_4889_b720_f0b69777fd44; initial 0. Concentration of aCTLA4 in central compartment
- Th [V_C]: symbol mw57dbc776_0c2a_4961_9cbd_d87edb860c88; initial 0. Number of Th cells in the central compartment
- Cy [V_C]: symbol mwbef38f53_394a_43a0_95bb_23dd0a1f0b17; initial 0. Cyclophosphamide for Treg depletion (low-dose immunomodulatory)
- nCD4 [V_P]: symbol mw8d4ab2c8_67c5_483e_a4ac_bf1f14f9f23a; initial 185345. Number of naive Treg cells in the peripheral compartment
- Treg [V_P]: symbol mw52a007a3_6238_4d2d_b21a_33a80c15a794; initial 0
- nCD8 [V_P]: symbol mw5529a78d_da41_4a8b_a6b3_df7d31abfefd; initial 113739. Number of naive CD8 cells in the peripheral compartment
- CD8 [V_P]: symbol mw363ec4c0_14aa_46d2_8f23_daf604932620; initial 0. Number of CD8 cells in the peripheral compartment
- aPD1 [V_P]: symbol mwc8f4373a_e235_4e8b_8ed9_30af4490098f; initial 0. Concentration of aPD1 in peripheral compartment
- aPDL1 [V_P]: symbol mwed51eceb_898d_4961_92c2_30eae89759fe; initial 0. Concentration of aPDL1 in peripheral compartment
- aCTLA4 [V_P]: symbol mweba594b9_3588_4e86_83ff_d016833a68b3; initial 0. Concentration of aCTLA4 in peripheral compartment
- Th [V_P]: symbol mwfdbbad69_c4ae_4b9a_8098_3d01b757aee0; initial 0. Number of Th cells in the peripheral compartment
- C_x [V_T]: symbol mw10b48cf4_07c3_4604_a69c_437d1a15e864; initial 0. Dead cancer cells in the tumour compartment
- CD8_exh [V_T]: symbol mwfc3250d1_30c6_43a0_a1ce_2bc87d514fa0; initial 0. Exhausted CD8 effector T cells
- Th_exh [V_T]: symbol mwdd7f1f9b_d686_422f_b84b_b1353a97b63c; initial 0. Exhausted CD4 effector T cells
- C1 [V_T]: symbol mw22786049_2a9d_40e4_9aff_093d3dc5ba86; initial 1. Number of cancer cells in tumor
- K [V_T]: symbol mw3d85adc7_1e02_42c8_b03b_63bd7f71d266; initial 10300. Tumor carrying capacity (vasculature-dependent)
- VEGF [V_T]: symbol mw78bab38c_fe3a_4f48_a469_86ce83e088d8; initial 0. VEGF concentration in tumor
- Treg [V_T]: symbol mw71c997f1_4b7d_45dd_8ffb_fb7357e85d0b; initial 0. Number of Treg cells in the tumor compartment
- CCL5 [V_T]: symbol mw04a2a6fd_0ef5_4306_a341_48a27edcf7ad; initial 0. Concentration of CCL5 (RANTES) in the tumor compartment
- CD8 [V_T]: symbol mw37e33fd6_30d4_4da0_89bf_4e21e5dc1eed; initial 0. Number of CD8 cells in the tumor compartment
- cDC1 [V_T]: symbol mw077d8e20_06cd_4649_a5c7_86860549f4d2; initial 0. Immature cDC1 (CD11c+CD141+BATF3+CD83-, cross-presenting) in tumor
- cDC2 [V_T]: symbol mw998b1551_559f_4b0f_b908_a79972d8a9bb; initial 0. Immature cDC2 (CD11c+CD1c+IRF4+CD83-, MHC-II presenting) in tumor
- mcDC1 [V_T]: symbol mwe95f8908_644e_41f0_bc8b_8e3866e059b7; initial 0. Mature cDC1 (CD83+CD80+CD86+CD141+BATF3+, cross-presenting) in tumor
- mcDC2 [V_T]: symbol mwd0bd60de_0c9c_48a7_9069_695e196ca387; initial 0. Mature cDC2 (CD83+CD80+CD86+CD1c+IRF4+, MHC-II presenting) in tumor
- P0 [V_T]: symbol mw932c3e1d_3b15_4d72_819c_da14c0b7b0cb; initial 1e-18. Concentration of free antigen (P0) in the LN compartment
- P1 [V_T]: symbol mw01bed6bb_a6cb_4354_9b4e_6961747cbb26; initial 1e-18. Concentration of free antigen (P1) in the LN compartment
- aPD1 [V_T]: symbol mwe9d1a9d1_066d_4e7e_bb0b_8f34712e277c; initial 0. Concentration of aPD1 in tumour compartment
- aPDL1 [V_T]: symbol mwc73fa5e3_57b2_447f_8a94_99826a3f1f92; initial 0. Concentration of aPDL1 in tumour compartment
- aCTLA4 [V_T]: symbol mw57659454_75d8_4d98_8244_6f24231f9752; initial 0. Concentration of aCTLA4 in tumour compartment
- Th [V_T]: symbol mw3ff3f3a5_6a5f_4eba_b35f_3ed976679544; initial 0. Number of Th cells in the tumor compartment
- IFNg [V_T]: symbol mwbfc7d051_f5fa_4ae7_8aac_e3389f5ec99d; initial 0. IFNg in the tumor compartment
- TGFb [V_T]: symbol mwe176abc9_a060_4a16_b03e_aad7ed57c7bb; initial 0. TGFb in the tumor compartment
- MDSC [V_T]: symbol mw383747fc_db9b_4ce7_b918_7b907d7940ac; initial 0. Number of MDSCs in the tumour compartment
- NO [V_T]: symbol mw2d96e95c_73fc_4ef7_8ee5_695bc2d2f71f; initial 0. Concentration of NO in the tumor compartment
- ArgI [V_T]: symbol mwd306ebe5_a12b_43a8_9418_ce720e763033; initial 0. Concentration of Arg I in the tumor compartment
- CCL2 [V_T]: symbol mw457f1adc_3822_427e_ae4e_35a962a7739c; initial 0. Concentration of CCL2 in the tumor compartment
- Mac_M1 [V_T]: symbol mw6da546e2_6209_4e0e_ae45_cb1b7fb0399c; initial 0. Number of M1 macrophage in the tumor compartment
- Mac_M2 [V_T]: symbol mw265276b1_9d61_40af_8c05_18cdaa4b807e; initial 0. Number of M2 macrophage in the tumor compartment
- IL12 [V_T]: symbol mwb6b109c8_6b5b_4bd6_921b_577a9d89dca5; initial 0. Concentration of IL-12 in tumor
- IL10 [V_T]: symbol mw94d42df1_391d_4e5e_85d6_44c32c805287; initial 0. Concentration of IL-10 in tumor
- qPSC [V_T]: symbol mw2475d92c_af35_4ab9_bab9_f6439217ccfb; initial 0. Quiescent pancreatic stellate cells in tumor compartment. In normal pancreas, PSCs store vitamin A and maintain stromal homeostasis.
- iCAF [V_T]: symbol mw4250a215_c004_4b15_84c6_446c4f857e37; initial 0. Inflammatory cancer-associated fibroblasts. Secrete IL-6 and CCL5, driving MDSC recruitment and M2 polarization. Driven by tumor-derived IL-1alpha; TGFb antagonizes via IL-1R1 repression.
- myCAF [V_T]: symbol mwe602a542_08d2_41a5_bf02_fd8f6d9311cf; initial 0. Myofibroblastic cancer-associated fibroblasts. Secrete ECM, CXCL12, TGFb, VEGF. Build desmoplastic barrier. Favored by TGFb signaling (Biffi 2019).
- apCAF [V_T]: symbol mw38864ae4_2e5d_4037_ba5a_0c5059617715; initial 0. Antigen-presenting cancer-associated fibroblasts. Express MHC-II, present tumor antigen tolerogenically -> Treg induction. Rarest subtype ~2-5% of CAFs (Elyada 2019).
- collagen [V_T]: symbol mw495fc6dd_7ebb_493a_a102_d254e705972b; initial 0. Fibrillar collagen (types I/III) in tumor (total mass in mg). Primary structural ECM component driving desmoplasia. Determines pore size (immune exclusion) and stiffness (mechanotransduction).
- CXCL12 [V_T]: symbol mw145a61db_e302_41fc_a831_3cddc4ebd99b; initial 0. CXCL12/SDF-1 chemokine secreted by iCAFs. Major T cell exclusion mechanism in PDAC via CXCR4 signaling (Elyada 2019, Ogawa 2021).
- IL6 [V_T]: symbol mw51442474_e5cd_4ddd_a494_d27f28733f5c; initial 0. Interleukin-6 inflammatory cytokine secreted by iCAFs. Promotes MDSC recruitment, M2 polarization, tumor progression.
- IL1 [V_T]: symbol mw7afe5eda_a0db_4c93_be5b_423ba93eda12; initial 0. Interleukin-1alpha in tumor compartment. Tumor-derived; drives iCAF formation via NF-kB/LIF/JAK-STAT3. TGFb antagonizes signaling by downregulating IL-1R1.
- nCD4 [V_LN]: symbol mw9617a598_ca2d_47b2_83f6_fad61b4d6e68; initial 155.69. Number of naive Treg cells in the lymph node
- aTreg [V_LN]: symbol mw54246e0d_8e57_48fd_a06c_3b57a180de57; initial 0. Number of activated Treg cells in the lymph node
- Treg [V_LN]: symbol mwf67016fa_a32f_4af6_993b_539e080990fa; initial 0. Number of Treg cells in the lymph node compartment
- nCD8 [V_LN]: symbol mwd094f351_6fdd_4852_abd6_c6c02b958f75; initial 113.739. Number of naive CD8 cells in the lymph node
- aCD8 [V_LN]: symbol mw587c7083_ade5_402b_b13b_82c5aef6b3bc; initial 0. Number of activated CD8 cells in the lymph node
- CD8 [V_LN]: symbol mw3c355e08_7a5e_4f44_ab69_2bec6ec17b62; initial 0. Number of CD8 cells in the lymph node compartment
- cDC1 [V_LN]: symbol mwe248cb20_cf4e_4f0a_b619_3ffff6ab7bbc; initial 0. Immature cDC1 (CD11c+CD141+BATF3+CD83-) in lymph node
- cDC2 [V_LN]: symbol mwd3860864_a98e_4889_b0d2_5f26af339d4d; initial 0. Immature cDC2 (CD11c+CD1c+IRF4+CD83-) in lymph node
- mcDC1 [V_LN]: symbol mw04031d5a_c8fe_4f7c_9ff4_ba18bac3ff6d; initial 0. Mature cDC1 (CD83+CD80+CD86+CD141+BATF3+CCR7+) in lymph node
- mcDC2 [V_LN]: symbol mw4827bae7_aada_422e_b010_351b4a8b6d24; initial 0. Mature cDC2 (CD83+CD80+CD86+CD1c+IRF4+CCR7+) in lymph node
- aPD1 [V_LN]: symbol mw6ec449a0_4ac5_4cad_8603_30bd093b3d6e; initial 0. Concentration of aPD1 in lymph node compartment
- aPDL1 [V_LN]: symbol mwc69c6948_931b_43c8_bb3b_aac459ca1cb5; initial 0. Concentration of aPDL1 in lymph node compartment
- aCTLA4 [V_LN]: symbol mw910c06d5_9b29_4a68_961b_f42b7623bb51; initial 0. Concentration of aCTLA4 in lymph node compartment
- aTh [V_LN]: symbol mw6819dc11_6e38_469f_aeb3_b8eeff1c748d; initial 0. Number of activated Th cells in the lymph node
- Th [V_LN]: symbol mwf276b8ef_afef_44eb_8b8b_45d213f78b8a; initial 0. Number of Th cells in the lymph node compartment
- IL2 [V_LN]: symbol mwa3988d94_7f82_404f_9b37_67ed1c7c5e29; initial 0.00019. Concentration of IL2 in the lymph node compartment
- P0 [V_e]: symbol mw0aaae06d_26d2_41e3_90b4_4c434f7a4e3c; initial 1e-18. Concentration of antigen P0 in the APC endosomes
- p0 [V_e]: symbol mw97398daa_655b_4422_9d8a_c9ee7a04c70a; initial 1e-18. Concentration of epitope P0 in the APC endosomes
- P1 [V_e]: symbol mwe2dd5c56_c7f3_4636_9e61_e2634f7323fa; initial 1e-18. Concentration of antigen P1 in the APC endosomes
- p1 [V_e]: symbol mw0bc9c0d5_97e7_4d4a_9110_acad70e98c0e; initial 1e-18. Concentration of epitope P1 in the APC endosomes
- M1 [A_e]: symbol mw43fd074f_910b_4002_9691_ffc7667239d9; initial 2185.79. Amount of MHC per area on the endosomal surface
- M1p0 [A_e]: symbol mw0c1f914b_9102_49e7_8b0c_307575c95dff; initial 1e-06. Antigen-MHC complex
- M1p1 [A_e]: symbol mwce8deaba_0166_4211_8f81_3089d290eed2; initial 1e-06. Antigen-MHC complex
- M1 [A_s]: symbol mw5917773b_cadf_4324_9655_af437c1a4826; initial 1e-06. Amount of MHC per area on the cell surface
- M1p0 [A_s]: symbol mwfd8af28b_f252_4a9a_a38b_9ea522f9d6ae; initial 1e-06. Antigen-MHC complex
- M1p1 [A_s]: symbol mwfbf8cf55_4529_4c82_96b6_1cf94e959afa; initial 1e-06. Antigen-MHC complex
- PD1_PDL1 [syn_CD8_C1]: symbol mwda2140da_6a5a_4bf1_9f8f_91d7c6579693; initial 0. concentration of PD1-PDL1 complex
- PD1_PDL2 [syn_CD8_C1]: symbol mw912771a1_4d97_4a17_9037_261cca13d081; initial 0. concentration of PD1-PDL2 complex
- PD1 [syn_CD8_C1]: symbol mw83156735_a01c_43c2_91e8_6be85492e394; initial 0. concentration of PD1 in synapse
- PDL1 [syn_CD8_C1]: symbol mw8bef91e7_9a71_419e_acc3_bd1bec64ee58; initial 0. concentration of PDL1 in synapse
- PDL2 [syn_CD8_C1]: symbol mwb5f5e3a7_e85e_45ac_89ad_5bbaede08dd2; initial 0. concentration of PDL2 in synapse
- PD1_aPD1 [syn_CD8_C1]: symbol mwff94db6d_0e0b_46ba_939b_f20467017e41; initial 0. concentration of PD1-aPD1 complex
- PD1_aPD1_PD1 [syn_CD8_C1]: symbol mweda6f5f9_e87b_426c_99cb_2667656a9979; initial 0. concentration of PD1-aPD1-PD1 complex
- PDL1_aPDL1 [syn_CD8_C1]: symbol mwb0ae2e5d_1b64_4a04_8fe5_c65f608ebade; initial 0. concentration of PDL1-aPDL1 complex
- PDL1_aPDL1_PDL1 [syn_CD8_C1]: symbol mw1e20c8f2_c03a_4f47_bf93_9c3fa807ac9e; initial 0. concentration of PDL1-aPDL1-PDL1 complex
- TPDL1 [syn_CD8_C1]: symbol mwd9588e63_e035_4341_90dc_7cc0c7ca78a8; initial 0. concentration of PDL1 in synapse of T cell
- TPDL1_aPDL1 [syn_CD8_C1]: symbol mwa2f37ef5_8069_45a4_812f_316487d06014; initial 0. concentration of TPDL1-aPDL1 complex
- TPDL1_aPDL1_TPDL1 [syn_CD8_C1]: symbol mwb643f0d6_1e22_47a4_a406_405990ab0005; initial 0. concentration of TPDL1-aPDL1-TPDL1 complex
- CD28_CD80 [syn_CD8_C1]: symbol mw26c01855_bb75_4661_9948_71c1136dcbc1; initial 0. concentration of CD28-CD80 complex
- CD28_CD80_CD28 [syn_CD8_C1]: symbol mw0a89d444_9d32_4796_83df_be9570011abc; initial 0. concentration of CD28-CD80-CD28 complex
- CD28_CD86 [syn_CD8_C1]: symbol mwa6902dee_811b_414a_989d_cce9243260ec; initial 0. concentration of CD28-CD86 complex
- CD80_CTLA4 [syn_CD8_C1]: symbol mw29473982_9e05_41ce_8067_93099d15e3f0; initial 0. concentration of CD80-CTLA4 complex
- CD80_CTLA4_CD80 [syn_CD8_C1]: symbol mw192084cd_a969_49ce_9256_a55260704884; initial 0. concentration of CD80-CTLA4-CD80 complex
- CTLA4_CD80_CTLA4 [syn_CD8_C1]: symbol mwaeb809dc_5db8_46e5_9a48_fc8d26f79227; initial 0. concentration of CTLA4-CD80-CTLA4 complex
- CD80_CTLA4_CD80_CTLA4 [syn_CD8_C1]: symbol mw19486122_4e93_4aec_a839_dac8520ecd0c; initial 0. concentration of CD80-CTLA4-CD80-CTLA4 complex
- CD86_CTLA4 [syn_CD8_C1]: symbol mwe0c72931_450d_4475_8a0f_fcf5682e3220; initial 0. concentration of CD86-CTLA4 complex
- CD86_CTLA4_CD86 [syn_CD8_C1]: symbol mw4ef1ca74_671b_4428_81a2_cbaa6e749fcc; initial 0. concentration of CD86-CTLA4-CD86 complex
- PDL1_CD80 [syn_CD8_C1]: symbol mw8888796d_0661_4569_a981_387dde4e4391; initial 0. concentration of PDL1-CD80 complex
- PDL1_CD80_CD28 [syn_CD8_C1]: symbol mwcbcce2ab_7301_45ff_914b_7d12a26b33d5; initial 0. concentration of PDL1-CD80-CD28 complex
- PDL1_CD80_CTLA4 [syn_CD8_C1]: symbol mw14fbc91c_c207_42c1_834b_c68451115998; initial 0. concentration of PDL1-CD80-CTLA4 complex
- CD28 [syn_CD8_C1]: symbol mwdb1a7ebf_aaec_4440_ba09_272192d00b39; initial 0. concentration of CD28 in synapse
- CTLA4 [syn_CD8_C1]: symbol mw8db37a24_a197_42f0_ab4b_84b33047bcb5; initial 0. concentration of CTLA4 in synapse
- CD80 [syn_CD8_C1]: symbol mw68475ce7_f37f_4f45_93c4_bae835723bc7; initial 0. concentration of CD80 dimer in synapse
- CD80m [syn_CD8_C1]: symbol mwfac9576d_ab3a_4627_ad55_23235bf67a6f; initial 0. concentration of CD80 monomer in synapse
- CD86 [syn_CD8_C1]: symbol mwd58f8851_5aa8_4373_b311_cbb9df9ac394; initial 0. concentration of CD86 in synapse
- CTLA4_aCTLA4 [syn_CD8_C1]: symbol mwe725d0b2_08dc_4dd0_ad9f_d78ab7a895a4; initial 0. concentration of CTLA4-aCTLA4 complex
- CTLA4_aCTLA4_CTLA4 [syn_CD8_C1]: symbol mw7d649717_c580_4221_b313_fd92e1834dad; initial 0. concentration of CTLA4-aCTLA4-CTLA4 complex
- PD1_PDL1 [syn_CD8_APC]: symbol mwb4812a67_08fb_4dbd_80b2_f5be0fec9e21; initial 0. concentration of PD1-PDL1 complex
- PD1_PDL2 [syn_CD8_APC]: symbol mwa98c720f_5986_4e29_99cb_a8f14bdf6b43; initial 0. concentration of PD1-PDL2 complex
- PD1 [syn_CD8_APC]: symbol mw1dfa5df6_443a_4f5b_b23e_4b809dbeb4d4; initial 0. concentration of PD1 in synapse
- PDL1 [syn_CD8_APC]: symbol mw2ea13c9a_43be_4345_8d57_49365abfd8b8; initial 0. concentration of PDL1 in synapse
- PDL2 [syn_CD8_APC]: symbol mw4cd14ddd_a998_4be1_b509_80ab75b14add; initial 0. concentration of PDL2 in synapse
- PD1_aPD1 [syn_CD8_APC]: symbol mw80a69505_fea6_47c1_b9cb_d713706df052; initial 0. concentration of PD1-aPD1 complex
- PD1_aPD1_PD1 [syn_CD8_APC]: symbol mwb223214c_cc6e_4a75_b80d_7801b77a9b94; initial 0. concentration of PD1-aPD1-PD1 complex
- PDL1_aPDL1 [syn_CD8_APC]: symbol mw6df0a8f8_65fb_43c8_982b_6aa45fba7e20; initial 0. concentration of PDL1-aPDL1 complex
- PDL1_aPDL1_PDL1 [syn_CD8_APC]: symbol mw2638470e_1fc6_4186_8b19_22f3e1001d09; initial 0. concentration of PDL1-aPDL1-PDL1 complex
- TPDL1 [syn_CD8_APC]: symbol mwaad326be_813e_457d_99b1_31716ad872db; initial 0. concentration of PDL1 in synapse of T cell
- TPDL1_aPDL1 [syn_CD8_APC]: symbol mw0df8c55e_39d0_4ee2_a8a3_eff127fee7c7; initial 0. concentration of TPDL1-aPDL1 complex
- TPDL1_aPDL1_TPDL1 [syn_CD8_APC]: symbol mw07a647c5_b335_40b1_9313_aba1fbfa586c; initial 0. concentration of TPDL1-aPDL1-TPDL1 complex
- CD28_CD80 [syn_CD8_APC]: symbol mwd05e95f9_d491_48f4_bdf2_616878e16e58; initial 0. concentration of CD28-CD80 complex
- CD28_CD80_CD28 [syn_CD8_APC]: symbol mw280af92a_a0ec_4635_9c69_3a436c964244; initial 0. concentration of CD28-CD80-CD28 complex
- CD28_CD86 [syn_CD8_APC]: symbol mwf18390dc_9c8f_43a0_b348_f2e16d44af85; initial 0. concentration of CD28-CD86 complex
- CD80_CTLA4 [syn_CD8_APC]: symbol mw825c5d9e_226b_4cf6_ab15_2265f7324147; initial 0. concentration of CD80-CTLA4 complex
- CD80_CTLA4_CD80 [syn_CD8_APC]: symbol mwbf80c0be_048c_4061_8cec_cc4bafd326b0; initial 0. concentration of CD80-CTLA4-CD80 complex
- CTLA4_CD80_CTLA4 [syn_CD8_APC]: symbol mw87026ee1_4f0a_4913_b3f8_32975cc4df5c; initial 0. concentration of CTLA4-CD80-CTLA4 complex
- CD80_CTLA4_CD80_CTLA4 [syn_CD8_APC]: symbol mw7f107e20_fc1e_46ed_af92_9a0ab9f16400; initial 0. concentration of CD80-CTLA4-CD80-CTLA4 complex
- CD86_CTLA4 [syn_CD8_APC]: symbol mw9ba35bf7_9d21_4302_ad20_9a11b7b21b28; initial 0. concentration of CD86-CTLA4 complex
- CD86_CTLA4_CD86 [syn_CD8_APC]: symbol mw22c92b73_0637_4a25_a242_0f801fcb7ac2; initial 0. concentration of CD86-CTLA4-CD86 complex
- PDL1_CD80 [syn_CD8_APC]: symbol mw137765dd_efb6_4a67_95e6_5718a981316e; initial 0. concentration of PDL1-CD80 complex
- PDL1_CD80_CD28 [syn_CD8_APC]: symbol mwf47b7e6e_7350_4627_9149_6a955b4cbf14; initial 0. concentration of PDL1-CD80-CD28 complex
- PDL1_CD80_CTLA4 [syn_CD8_APC]: symbol mw6bba406f_d254_4d89_9d99_d407db62dcd1; initial 0. concentration of PDL1-CD80-CTLA4 complex
- CD28 [syn_CD8_APC]: symbol mwfec975dd_133c_46e2_98f0_eb8a03cc696c; initial 0. concentration of CD28 in synapse
- CTLA4 [syn_CD8_APC]: symbol mwb6482678_2cc2_434a_bb26_08b81531d2ba; initial 0. concentration of CTLA4 in synapse
- CD80 [syn_CD8_APC]: symbol mw4c659ea5_1579_48d4_b550_a4dbc5f28100; initial 0. concentration of CD80 dimer in synapse
- CD80m [syn_CD8_APC]: symbol mw7c0c43b9_96ee_4949_9e76_7b7ac2338749; initial 0. concentration of CD80 monomer in synapse
- CD86 [syn_CD8_APC]: symbol mwd17b4e6b_f93f_42b7_9c46_af00606b69e4; initial 0. concentration of CD86 in synapse
- CTLA4_aCTLA4 [syn_CD8_APC]: symbol mw93af4a1a_89f5_43dd_9903_a5d07b17031a; initial 0. concentration of CTLA4-aCTLA4 complex
- CTLA4_aCTLA4_CTLA4 [syn_CD8_APC]: symbol mw744b17f0_e28c_4081_adde_810e22c61e1b; initial 0. concentration of CTLA4-aCTLA4-CTLA4 complex
- CD47 [syn_M_C]: symbol mw371f78f4_9da6_4175_88cf_02bbbd225558; initial 600
- SIRPa [syn_M_C]: symbol mw07d32f5c_ca12_4aea_ab73_86f6e19ed5be; initial 100
- CD47_SIRPa [syn_M_C]: symbol mw77efad6e_c86c_45ac_b85f_576f787f0318; initial 0. concentration CD47-SIRPa complex in synapse
- PDL1_total [syn_M_C]: symbol mwdebf05ca_7a20_4812_a7d2_a3f14d43f22e; initial 0. concentration of bound and unbound PDL1 molecules
- PDL2_total [syn_M_C]: symbol mwef69ff30_1883_4085_ab2f_f209adec7fc3; initial 0. concentration of bound and unbound PDL2 molecules
- PD1_PDL1 [syn_M_C]: symbol mwf4bc91a5_4501_4b3e_9291_5aac84d8a741; initial 0. concentration of PD1-PDL1 complex
- PD1_PDL2 [syn_M_C]: symbol mw6806c0c2_418a_4a82_95d8_9ec5433bcc5e; initial 0. concentration of PD1-PDL2 complex
- PD1 [syn_M_C]: symbol mwaaed8dd3_062b_4a3f_8ae9_ed0d5e5cf2fd; initial 0. concentration of PD1 in synapse
- PDL1 [syn_M_C]: symbol mw09fb8181_003d_45c5_a7e9_07f0b2a9acee; initial 0. concentration of PDL1 in synapse
- PDL2 [syn_M_C]: symbol mw03601d96_ca1a_4505_bc03_f2a6777d7f67; initial 0. concentration of PDL2 in synapse
- PD1_aPD1 [syn_M_C]: symbol mw75444625_ecde_4515_974c_32fcde6ee5e9; initial 0. concentration of PD1-aPD1 complex
- PD1_aPD1_PD1 [syn_M_C]: symbol mw962266cf_6b47_4a53_98c8_bbb45b2ace0c; initial 0. concentration of PD1-aPD1-PD1 complex
- PDL1_aPDL1 [syn_M_C]: symbol mw082210c0_2011_413f_bd14_c6bb74bda3d2; initial 0. concentration of PDL1-aPDL1 complex
- PDL1_aPDL1_PDL1 [syn_M_C]: symbol mw8cec4785_fe6d_46aa_a56b_82a424db727c; initial 0. concentration of PDL1-aPDL1-PDL1 complex
- PDL1_CD80 [syn_M_C]: symbol mwc79be083_c59a_4b1c_9f9d_9f75af2a6f9b; initial 0. concentration of PDL1-CD80 complex
- CD80 [syn_M_C]: symbol mw2998a5c3_b701_443a_9dc0_a35e70fb67bd; initial 0. concentration of CD80 in synapse
- CD80m [syn_M_C]: symbol mw9299242f_ad76_456c_808b_43b06e2b58d3; initial 0. concentration of CD80 monomer in synapse
- GVAX_cells [V_ID]: symbol mw24932dfe_dcc7_4c70_8f4e_53b3ed392264; initial 0. GVAX vaccine cells at intradermal injection site
- APC [V_ID]: symbol mwabd77576_2716_47c3_9aa2_42cc03cf61f7; initial 0. Naive APCs recruited to injection site
- mAPC [V_ID]: symbol mwc5e60800_1033_4b7d_9f5b_ec80faa286e5; initial 0. Mature APCs with antigen at injection site
- GMCSF [V_ID]: symbol mw8a5524a0_b29c_4696_ae26_6dfe0e12b092; initial 0. GM-CSF amount at injection site
- P1_GVAX [V_ID]: symbol mwa18901d7_9106_4fed_94dd_07b2e98c9d28; initial 0. GVAX-derived antigen at injection site

Reactions
1. Reaction_1: C_x [V_T] => (nothing)
   rate = mw93dbcabd_4337_463b_827c_8443c9095413 * mw10b48cf4_07c3_4604_a69c_437d1a15e864
   Clearance of dead cancer cells from tumor
2. Reaction_2: CD8_exh [V_T] => (nothing)
   rate = mw93dbcabd_4337_463b_827c_8443c9095413 * mwfc3250d1_30c6_43a0_a1ce_2bc87d514fa0
   Clearance of exhausted CD8 T cells from tumor
3. Reaction_3: Th_exh [V_T] => (nothing)
   rate = mw93dbcabd_4337_463b_827c_8443c9095413 * mwdd7f1f9b_d686_422f_b84b_b1353a97b63c
   Clearance of exhausted CD4 T cells from tumor
4. Reaction_4: (nothing) => C1 [V_T]
   rate = mwd76dab1b_ac84_484c_a246_d2b8cffb1ff0 * mw22786049_2a9d_40e4_9aff_093d3dc5ba86 * ln(max(mw377d5ff9_945a_4ca7_a86d_0cfbe6e646a4 / (mwc32fa7e7_85c8_4a5b_b642_bae234fef46b + mwa6ff7bf1_a341_4d0e_a749_c109c17a6db6), 1))
   Tumor cell growth
5. Reaction_5: C1 [V_T] => C_x [V_T]
   rate = mw6b49180a_cee8_460d_aec8_4589645df32d * mw22786049_2a9d_40e4_9aff_093d3dc5ba86
   Tumor cell death
6. Reaction_6: (nothing) => VEGF [V_T]
   rate = mwdc88edbe_52ac_4a43_a0c5_be5d6cc8205d * mwc32fa7e7_85c8_4a5b_b642_bae234fef46b
   VEGF secretion by cancer cells
7. Reaction_7: VEGF [V_T] => (nothing)
   rate = mw6982780a_1be1_4383_87ce_83872e79bd5b * mw78bab38c_fe3a_4f48_a469_86ce83e088d8 * mwf09ac71b_d714_4cd1_99aa_defabb610f96
   VEGF degradation
8. Reaction_8: (nothing) => K [V_T]
   rate = mw6d660e9f_9a1c_488c_86b0_3b4ec2db1cc1 * mwc32fa7e7_85c8_4a5b_b642_bae234fef46b * mw78bab38c_fe3a_4f48_a469_86ce83e088d8 / (mw78bab38c_fe3a_4f48_a469_86ce83e088d8 + mw067fc2be_b65c_4193_bf82_3baeb6793580)
   Vascular growth
9. Reaction_9: K [V_T] => (nothing)
   rate = mw857aa2a4_758b_4667_8951_6295e829011e * mw3d85adc7_1e02_42c8_b03b_63bd7f71d266 * (max(mwc32fa7e7_85c8_4a5b_b642_bae234fef46b, 0) / mwa6ff7bf1_a341_4d0e_a749_c109c17a6db6 * 2.57e-06)^(2 / 3)
   Vascular inhibition
10. Reaction_10: (nothing) => nCD4 [V_C]
   rate = mw4583e203_1f68_4eec_8bd1_4a9a35e5a7fc / mwf26cbf93_e5ec_496d_bfd1_471e975f1398
   Thymic output of naive T cell to blood
11. Reaction_11: (nothing) => nCD4 [V_P]
   rate = mw160739ba_b63c_414c_8ef5_31f57ff20e25 / mwf26cbf93_e5ec_496d_bfd1_471e975f1398 * mw8d4ab2c8_67c5_483e_a4ac_bf1f14f9f23a / (mw8eedaa17_60e0_49cc_ad4d_e6cf5e8db2af / mwf26cbf93_e5ec_496d_bfd1_471e975f1398 + mw8d4ab2c8_67c5_483e_a4ac_bf1f14f9f23a)
   Naive T cell proliferation in the peripheral compartment
12. Reaction_12: (nothing) => nCD4 [V_LN]
   rate = mw160739ba_b63c_414c_8ef5_31f57ff20e25 / mwf26cbf93_e5ec_496d_bfd1_471e975f1398 * mw9617a598_ca2d_47b2_83f6_fad61b4d6e68 / (mw8eedaa17_60e0_49cc_ad4d_e6cf5e8db2af / mwf26cbf93_e5ec_496d_bfd1_471e975f1398 + mw9617a598_ca2d_47b2_83f6_fad61b4d6e68)
   Naive T cell proliferation in the TDLN compartment
13. Reaction_13: nCD4 [V_P] => (nothing)
   rate = mw80840144_042f_4e01_9e74_d9cc984fba60 * mw8d4ab2c8_67c5_483e_a4ac_bf1f14f9f23a
   Naive T cell death in the peripheral compartment
14. Reaction_14: nCD4 [V_C] => (nothing)
   rate = mw80840144_042f_4e01_9e74_d9cc984fba60 * mw85afa8e1_037b_489b_9ff9_242c90541f83
   Naive T cell death in the central compartment
15. Reaction_15: nCD4 [V_LN] => (nothing)
   rate = mw80840144_042f_4e01_9e74_d9cc984fba60 * mw9617a598_ca2d_47b2_83f6_fad61b4d6e68
   Naive T cell death in the TDLN compartment
16. Reaction_16: nCD4 [V_C] => nCD4 [V_P]
   rate = mw5c0afb1f_4baa_4356_934f_1cc0f5cda9ae * mw85afa8e1_037b_489b_9ff9_242c90541f83
   Naive T cell entry into the peripheral compartment
17. Reaction_17: nCD4 [V_P] => nCD4 [V_C]
   rate = mwde4e7845_fadd_49bc_b56b_05dee26de645 * mw8d4ab2c8_67c5_483e_a4ac_bf1f14f9f23a
   Naive T cell exit from the peripheral compartment
18. Reaction_18: nCD4 [V_C] => nCD4 [V_LN]
   rate = mw75455764_1bcd_4fae_beba_a1132b1ef992 * mw85afa8e1_037b_489b_9ff9_242c90541f83
   Naive T cell entry into the lymph node
19. Reaction_19: nCD4 [V_LN] => nCD4 [V_C]
   rate = mwfb7b957b_8fe1_40f5_bd03_3305a9d7345d * mw9617a598_ca2d_47b2_83f6_fad61b4d6e68
   Naive T cell exit from the lymph node
20. Reaction_20: nCD4 [V_LN] => (nothing)
   rate = (1 - mw644f2f37_83f9_4f75_aeb3_f0b36daa697d) * mwde7ce5d2_3bcd_4086_88a7_803e6d4d6348 * mw10799a5a_d98b_4c8d_86cc_db2e763c8b39 * mw7d0793eb_1f04_424f_8529_6bc0f716e868 * mw9617a598_ca2d_47b2_83f6_fad61b4d6e68
   Naive T cell activation (antigen-dependent)
21. Reaction_21: (nothing) => aTreg [V_LN]
   rate = (1 - mw644f2f37_83f9_4f75_aeb3_f0b36daa697d) * mwde7ce5d2_3bcd_4086_88a7_803e6d4d6348 * mw10799a5a_d98b_4c8d_86cc_db2e763c8b39 * mw7d0793eb_1f04_424f_8529_6bc0f716e868 * mw9617a598_ca2d_47b2_83f6_fad61b4d6e68 * mwc3a88945_5041_4c91_8187_5b45618bb397
   Naive T cell activation (antigen-dependent)
22. Reaction_22: nCD4 [V_LN] => (nothing)
   rate = mw644f2f37_83f9_4f75_aeb3_f0b36daa697d * mwde7ce5d2_3bcd_4086_88a7_803e6d4d6348 * mw10799a5a_d98b_4c8d_86cc_db2e763c8b39 * mw9617a598_ca2d_47b2_83f6_fad61b4d6e68
   Constitutive Treg activation (antigen-independent)
23. Reaction_23: (nothing) => aTreg [V_LN]
   rate = mw644f2f37_83f9_4f75_aeb3_f0b36daa697d * mwde7ce5d2_3bcd_4086_88a7_803e6d4d6348 * mw10799a5a_d98b_4c8d_86cc_db2e763c8b39 * mw9617a598_ca2d_47b2_83f6_fad61b4d6e68 * mwc3a88945_5041_4c91_8187_5b45618bb397
   Constitutive Treg activation (antigen-independent)
24. Reaction_24: aTreg [V_LN] => (nothing)
   rate = mw397bd9c8_7505_42d9_9a0b_a7fa4f3919af * mw54246e0d_8e57_48fd_a06c_3b57a180de57
   aTreg cell proliferation
25. Reaction_25: (nothing) => Treg [V_LN]
   rate = mw397bd9c8_7505_42d9_9a0b_a7fa4f3919af * mw54246e0d_8e57_48fd_a06c_3b57a180de57
   aTreg cell proliferation
26. Reaction_26: Treg [V_C] => (nothing)
   rate = mw8d21d034_ae30_4a5d_ae71_0998bc9dd880 * mwf2bf4c33_a893_49d0_bbfd_635b767c47fa
   T cell death in the central compartment
27. Reaction_27: Treg [V_P] => (nothing)
   rate = mw8d21d034_ae30_4a5d_ae71_0998bc9dd880 * mw52a007a3_6238_4d2d_b21a_33a80c15a794
   T cell death in the peripheral compartment
28. Reaction_28: Treg [V_LN] => (nothing)
   rate = mw8d21d034_ae30_4a5d_ae71_0998bc9dd880 * mwf67016fa_a32f_4af6_993b_539e080990fa
   T cell death in the lymph node compartment
29. Reaction_29: Treg [V_T] => (nothing)
   rate = mw8d21d034_ae30_4a5d_ae71_0998bc9dd880 * mw71c997f1_4b7d_45dd_8ffb_fb7357e85d0b
   T cell death in the tumor compartment
30. Reaction_30: Treg [V_T] => (nothing)
   rate = (1 - mw644f2f37_83f9_4f75_aeb3_f0b36daa697d) * mw93dbcabd_4337_463b_827c_8443c9095413 * mw71c997f1_4b7d_45dd_8ffb_fb7357e85d0b * mw5406a964_9b34_4425_9478_1d839f091548 / (mwc32fa7e7_85c8_4a5b_b642_bae234fef46b^2 + mw5406a964_9b34_4425_9478_1d839f091548)
   Induced Treg clearance upon antigen clearance (nTregs persist)
31. Reaction_31: (nothing) => Treg [V_T]
   rate = mw6e055116_b4ec_4f3f_b133_592c555b26e2 * mw71c997f1_4b7d_45dd_8ffb_fb7357e85d0b * (1 - mw71c997f1_4b7d_45dd_8ffb_fb7357e85d0b / (mw5a13b96c_514e_45e6_911d_701b30f857a0 * mwf09ac71b_d714_4cd1_99aa_defabb610f96 + mwa6ff7bf1_a341_4d0e_a749_c109c17a6db6))
   Tumor-local Treg proliferation with density-limited carrying capacity
32. Reaction_32: Treg [V_C] => Treg [V_P]
   rate = mw98cfb79d_52ad_45f9_944a_6a9423eb1f80 * mwf2bf4c33_a893_49d0_bbfd_635b767c47fa
   T cell transport into the peripheral compartment
33. Reaction_33: Treg [V_P] => Treg [V_C]
   rate = mw1622e3e5_f0e5_4111_8b91_ce0b27adcbf3 * mw52a007a3_6238_4d2d_b21a_33a80c15a794
   T cell transport out of the peripheral compartment
34. Reaction_34: Treg [V_C] => Treg [V_T]
   rate = mw5813ed5a_45c0_4fbc_a69d_9af2aee12ca3 * mwf09ac71b_d714_4cd1_99aa_defabb610f96 * mwf2bf4c33_a893_49d0_bbfd_635b767c47fa * mwc32fa7e7_85c8_4a5b_b642_bae234fef46b^2 / (mwc32fa7e7_85c8_4a5b_b642_bae234fef46b^2 + mw5406a964_9b34_4425_9478_1d839f091548)
   T cell transport into the tumor compartment
35. Reaction_35: Treg [V_LN] => Treg [V_C]
   rate = mw2da4fa4a_287b_42e0_844a_758208c86488 * mwf67016fa_a32f_4af6_993b_539e080990fa
   T cell transport out of the lymph node compartment
36. Reaction_36: (nothing) => CCL5 [V_T]
   rate = mwb5cdbd71_bb1e_40b8_8ca9_3534296a6b5b * mwc32fa7e7_85c8_4a5b_b642_bae234fef46b
   CCL5 secretion by PDAC cancer cells (FOXP3-driven)
37. Reaction_37: CCL5 [V_T] => (nothing)
   rate = mwc7e2cc2f_49b7_4d71_9551_2289884912bf * mw04a2a6fd_0ef5_4306_a341_48a27edcf7ad * mwf09ac71b_d714_4cd1_99aa_defabb610f96
   CCL5 degradation in tumor compartment
38. Reaction_38: Treg [V_C] => Treg [V_T]
   rate = mw316fb82a_894a_4b12_9b85_582b58fa32ee * mwf09ac71b_d714_4cd1_99aa_defabb610f96 * mwf2bf4c33_a893_49d0_bbfd_635b767c47fa * mw753f7f01_5251_464f_8be8_60a27066db5c
   CCR5-dependent Treg recruitment to tumor (CCL5-mediated, selective for Tregs)
39. Reaction_39: (nothing) => nCD8 [V_C]
   rate = mw96ba6f9a_44f3_4e2b_b9d5_85a5995f4e25 / mwce0bc194_a330_4021_ae3b_1130f9246799
   Thymic output of naive T cell to blood
40. Reaction_40: (nothing) => nCD8 [V_P]
   rate = mw17f35cbc_a5e4_433d_8564_ab05c4e8b32e / mwce0bc194_a330_4021_ae3b_1130f9246799 * mw5529a78d_da41_4a8b_a6b3_df7d31abfefd / (mw544f84ce_6d6f_4f20_8d8f_dd658d15647b / mwce0bc194_a330_4021_ae3b_1130f9246799 + mw5529a78d_da41_4a8b_a6b3_df7d31abfefd)
   Naive T cell proliferation in the peripheral compartment